8 reactions in ModelSEED biochemistry, ordered through shared intermediates.

1. L-Isoleucine:2-oxoglutarate aminotransferase (rxn01575): 2-Oxoglutarate + L-Isoleucine <=> L-Glutamate + 3MOP. EC 2.6.1.42
2. (R)-2,3-Dihydroxy-3-methylpentanoate hydro-lyase (rxn03437): 2,3-Dihydroxy-3-methylvalerate => H2O + 3MOP. EC 4.2.1.9; dG'0 -6.8 +/- 0.4 kcal/mol (eQuilibrator)
3. R07399 (rxn05109): H2O + Pyruvate + Acetyl-CoA => CoA + H+ + D-Citramalate. EC 2.3.1.182; dG'0 -8.1 +/- 0.3 kcal/mol (eQuilibrator)
4. (R)-2-Methylmalate hydro-lyase (rxn02749): D-Citramalate <=> H2O + Citraconate. EC 4.2.1.35; dG'0 2.8 +/- 0.0 kcal/mol (openTECR)
5. RXN-7744.c (rxn24418): H2O + Citraconate <=> beta-erythro-methylmalate. dG'0 -0.2 +/- 0.7 kcal/mol (eQuilibrator)
6. RXN-7745.c (rxn24419): NAD + beta-erythro-methylmalate <=> NADH + CO2 + 2-Oxobutyrate
7. pyruvate:2-oxobutanoate acetaldehydetransferase (decarboxylating) (rxn08043): Pyruvate + H+ + 2-Oxobutyrate => CO2 + 2-Aceto-2-hydroxybutanoate. EC 2.2.1.6; dG'0 -10.6 +/- 1.2 kcal/mol (Group contribution)
8. unnamed reaction (rxn43048): 2,3-Dihydroxy-3-methylvalerate + NAD-P-OR-NOP <=> H+ + 2-Aceto-2-hydroxybutanoate + NADH-P-OR-NOP. EC 1.1.1.383

Name of this MetaCyc pathway: L-isoleucine biosynthesis II
Classes: L-isoleucine Biosynthesis; Proteinogenic Amino Acid Biosynthesis; Amino Acid Biosynthesis